MNXR178651: TRANS-RXN-44.cp

Reaction: PMF [side 1] + Drugs [side 2] = PMF [side 2] + Drugs [side 1]
Mass and charge balanced. Transport between compartments.
Compounds:
- PMF (MNXM01; mnx:PMF), H, charge 1, SMILES [H+]
- Drugs (MNXM167664; seedM:cpd29212)

The same reaction in each source database:
- ModelSEED rxn29099 (TRANS-RXN-44.cp): H+ [outside] + Drugs [inside] = H+ [inside] + Drugs [outside]
